Reaction: Long-Chain-Carboxylates + a 1-alkyl-glycerone 3-phosphate = a long-chain fatty alcohol + 1-ACYL-GLYCERONE-3-PHOSPHATE
Not balanced or not checked.

The same reaction in each source database:
- ModelSEED: 1-ACYL-GLYCERONE-3-PHOSPHATE + Long-chain-alcohols = H+ + 1-alkyl-glycerone 3-phosphate + Long-Chain-Carboxylates

Names: alkyldihydroxyacetone phosphate synthetase; 1-acyl-glycerone-3-phosphate:long-chain-alcohol O-3-phospho-2-oxopropanyltransferase; ALKYLGLYCERONE-PHOSPHATE-SYNTHASE-RXN.c; DHAP-AT; alkyl DHAP synthetase; alkyl-DHAP; alkyldihydroxyacetonephosphate synthase; alkylglycerone-phosphate synthase; dihydroxyacetone-phosphate acyltransferase
EC numbers: 2.5.1.26 (alkylglycerone-phosphate synthase)
Source identifiers: ModelSEED rxn19138
MetaNetX MNXR175296
